EC 2.6.1.16: glutamine-fructose-6-phosphate transaminase (isomerizing) (BRENDA) (part 2 of 4)
Reaction: L-glutamine + D-fructose 6-phosphate = L-glutamate + D-glucosamine 6-phosphate

Olchowy, J.; Gabriel, I.; Milewski, S. Functional domains and interdomain communication in Candida albicans glucosamine-6-phosphate synthase (2007), Biochem. J., 404, 121-130.
Organisms: Candida albicans
Variants: expression of truncated enzyme variants as His-tagged proteins. Fragments encompassing residues 1-345 and 346-712 represent the functional glutamine amide-hydrolysing GAH and hexose phosphate-isomerizing domains ISOM, respectively. The native GAH domain is monomeric, whereas the native ISOM domain forms tetramers, as does the whole enzyme. The binding site for the feedback inhibitor, uridine 5'-diphospho-N-acetyl-D-glucosamine, is located in the ISOM domain. Inhibitor binding affects amidohydrolysing activity of the GAH domain and, as a consequence, the D-glucosamine-6-phosphate-synthetic activity of the whole enzyme. The fragment containing residues 218-283 is neither involved in ligand binding nor in protein oligomerization. An intramolecular channel connects the GAH and ISOM domains. The channel becomes leaky upon deletion of amino acids 709-712 and in the W97F and W97G mutants; V711F (mutation results in an almost complete elimination of the GlcN-6-P-synthetic activity, with the retention of the amidohydrolase and sugar phosphate-isomerizing activities); V711F (reduction of the glucosamine 6-phosphate-synthetic activity, with the retention of the amidohydrolase and sugar phosphate-isomerizing activities); W97F (mutation results in an almost complete elimination of the GlcN-6-P synthetic activity, with the retention of the amidohydrolase and sugar phosphate-isomerizing activities); W97F (reduction of the glucosamine 6-phosphate-synthetic activity, with the retention of the amidohydrolase and sugar phosphate-isomerizing activities. Residue W97 functions as a molecular gate, opening and closing the intramolecular channel that connects the glutamine amide-hydrolysing and hexose phosphate-isomerizing domains); W97G (mutation results in an almost complete elimination of the GlcN-6-P-synthetic activity, with the retention of the amidohydrolase and sugar phosphate-isomerizing activities); W97G (almost complete elimination of the glucosamine 6-phosphate-synthetic activity, with the retention of the amidohydrolase and sugar phosphate-isomerizing activities. Residue W97 functions as a molecular gate, opening and closing the intramolecular channel that connects the glutamine amide-hydrolysing and hexose phosphate-isomerizing domains)
Subunits: homotetramer (4 * 39500, hexose phosphate-isomerizing domain, Superdex 200 HR 10/30 gel filtration); monomer (1 * 42000, glutamine amide-hydrolysing domain, Superdex 200 HR 10/30 gel filtration)
Molecular weight: 39500 Da (4 * 39500, hexose phosphate-isomerizing domain, Superdex 200 HR 10/30 gel filtration); 41000 Da (glutamine amide-hydrolysing domain, SDS-PAGE); 42000 Da (1 * 42000, glutamine amide-hydrolysing domain, Superdex 200 HR 10/30 gel filtration); 159000 Da (hexose phosphate-isomerizing domain, Superdex 200 HR 10/30 gel filtration)
Cloning: expressed in Escherichia coli strain BL21(DE3) pLysS
Purification: Ni2+-IDA agarose affinity chromatography and HiTrap desalting column chromatography
Names used: Gfa1p; glucosamine-6-phosphate synthase; L-glutamine:L-fructose-6-phosphate amidotransferase

Deng, M.D.; Grund, A.D.; Wassink, S.L.; Peng, S.S.; Nielsen, K.L.; Huckins, B.D.; Burlingame, R.P. Directed evolution and characterization of Escherichia coli glucosamine synthase (2006), Biochimie, 88, 419-429.
Organisms: Escherichia coli
Substrates and products: L-glutamine + D-fructose 6-phosphate -> L-glutamate + D-glucosamine 6-phosphate
Inhibitors (-): D-glucosamine-6-phosphate (1 mM, about 50% loss of activity)
Ki: 0.56 mM for glucosamine-6-phosphate (wild type enzyme)
KM: 0.17 mM for L-glutamine (wild type enzyme); 0.2 mM for D-fructose 6-phosphate (wild type enzyme)
Specific activity: 0.001 µmol/min/mg (mutant enzyme L468P); 0.38 µmol/min/mg (mutant enzyme I271T); 0.38 µmol/min/mg (mutant enzyme I3T); 0.38 µmol/min/mg (mutant enzyme S449P); 0.39 µmol/min/mg (wild type enzyme); 0.42 µmol/min/mg (mutant enzyme A38T); 0.42 µmol/min/mg (mutant enzyme G471S)
Variants: A38T (mutant shows increased resistance against glucosamine-6-phosphate); G471S (mutant shows increased resistance against glucosamine-6-phosphate); I271T (mutant shows increased resistance against glucosamine-6-phosphate); I3T (mutant shows increased resistance against glucosamine-6-phosphate); L468P (mutant shows increased resistance against glucosamine-6-phosphate); S449P (mutant shows increased resistance against glucosamine-6-phosphate)
Thermal stability: 50 °C (activity of the wild type enzyme is not affected by incubation at 50°C for 60 min)
Names used: Gfa1; GlmS; glucosamine synthase; glutamine: fructose-6-phosphate amidotransferase

Floquet, N.; Richez, C.; Durand, P.; Maigret, B.; Badet, B.; Badet-Denisot, M.A. Discovering new inhibitors of bacterial glucosamine-6P synthase (GlmS) by docking simulations (2007), Bioorg. Med. Chem. Lett., 17, 1966-1970.
Organisms: Escherichia coli
Protein: glmS (P17169)
Substrates and products: L-glutamine + D-fructose 6-phosphate -> L-glutamate + D-glucosamine 6-phosphate
Inhibitors (-): 2-amino-2-deoxy-D-glucitol-6-phosphate (IC50: 0.056 mM); 4-(furan-2-ylcarbonyl)-3-hydroxy-5-(4-phenoxyphenyl)-1-(pyridin-3-ylmethyl)-1,5-dihydro-2H-pyrrol-2-one (20% inhibition at 0.1 mM); 6,7-bis(2-methoxyphenyl)-10-methyl-1,4,7,12-tetrahydro-6H-chromeno[4,3-d][1,2,4]triazolo[1,5-a]pyrimidine (70% inhibition at 0.1 mM); Aaptamine (IC50: 0.12 mM); amitrole (IC50: 0.1 mM); ethyl 2-[2-(3-bromophenyl)-3-[(4-fluorophenyl)carbonyl]-4-hydroxy-5-oxo-2,5-dihydro-1H-pyrrol 1-yl]-4-methyl-1,3-thiazole-5-carboxylate (70% inhibition at 0.1 mM); ethyl 2-[3-[(4-fluorophenyl)carbonyl]-4-hydroxy-2-(4-methoxyphenyl)-5-oxo-2,5-dihydro-1H pyrrol-1-yl]-4-methyl-1,3-thiazole-5-carboxylate (70% inhibition at 0.1 mM); no inhibition by 0.1 mM c3, 4, 6, 9, 12, 13
IC50: 0.056 mM for 2-amino-2-deoxy-D-glucitol-6-phosphate (IC50: 0.056 mM); 0.1 mM for amitrole (IC50: 0.1 mM); 0.12 mM for Aaptamine (IC50: 0.12 mM)
Names used: GlmS; glucosamine-6-P synthase; L-glutamine:L-fructose-6-phosphate amidotransferase

Floquet, N.; Mouilleron, S.; Daher, R.; Maigret, B.; Badet, B.; Badet-Denisot, M.A. Ammonia channeling in bacterial glucosamine-6-phosphate synthase (Glms): molecular dynamics simulations and kinetic studies of protein mutants (2007), FEBS Lett., 581, 2981-2987.
Organisms: Escherichia coli
Protein: glmS (P17169)
Substrates and products: D-fructose 6-phosphate -> D-glucose 6-phosphate (determination of hexose phosphate-isomerizing activity); L-gamma-glutamyl-p-nitroanilide + H2O -> L-glutamine + p-nitroaniline (determination of amidohydrolysing activity); L-glutamine + D-fructose 6-phosphate -> L-glutamate + D-glucosamine 6-phosphate
KM: 0.0064 mM for L-gamma-glutamyl-p-nitroanilide (mutant W74F, 37°C); 0.04 mM for L-glutamine (mutant enzyme W74L, in 50 mM potassium phosphate, pH 7.5, 1 mM EDTA, 50 mM KCl, at 37°C); 0.04 mM for L-glutamine (mutant W74L, 37°C); 0.048 mM for L-glutamine (mutant enzyme W74F, in 50 mM potassium phosphate, pH 7.5, 1 mM EDTA, 50 mM KCl, at 37°C); 0.048 mM for L-glutamine (mutant W74F, 37°C); 0.05 mM for L-gamma-glutamyl-p-nitroanilide (wild-type, 37°C); 0.072 mM for L-glutamine (mutant enzyme V605L, in 50 mM potassium phosphate, pH 7.5, 1 mM EDTA, 50 mM KCl, at 37°C); 0.072 mM for L-glutamine (mutant V605L, 37°C); 0.1 mM for L-glutamine (mutant enzyme A602L, in 50 mM potassium phosphate, pH 7.5, 1 mM EDTA, 50 mM KCl, at 37°C); 0.1 mM for L-glutamine (mutant A602L, 37°C); 0.1 mM for L-gamma-glutamyl-p-nitroanilide (mutant W74L, 37°C); 0.2 mM for L-gamma-glutamyl-p-nitroanilide (mutant W74A, 37°C); 0.27 mM for L-glutamine (wild-type, 37°C); 0.27 mM for L-glutamine (wild type enzyme, in 50 mM potassium phosphate, pH 7.5, 1 mM EDTA, 50 mM KCl, at 37°C); 0.29 mM for L-gamma-glutamyl-p-nitroanilide (mutant V605L, 37°C); 0.36 mM for D-fructose 6-phosphate (wild-type, 37°C); 0.36 mM for D-fructose 6-phosphate (wild type enzyme, in 50 mM potassium phosphate, pH 7.5, 1 mM EDTA, 50 mM KCl, at 37°C); 0.36 mM for L-gamma-glutamyl-p-nitroanilide (mutant A602L, 37°C); 0.38 mM for L-glutamine (mutant enzyme W74A, in 50 mM potassium phosphate, pH 7.5, 1 mM EDTA, 50 mM KCl, at 37°C); 0.38 mM for L-glutamine (mutant W74A, 37°C); 0.67 mM for D-fructose 6-phosphate (mutant enzyme V605L, in 50 mM potassium phosphate, pH 7.5, 1 mM EDTA, 50 mM KCl, at 37°C); 0.67 mM for D-fructose 6-phosphate (mutant V605L, 37°C); 0.93 mM for D-fructose 6-phosphate (mutant enzyme W74A, in 50 mM potassium phosphate, pH 7.5, 1 mM EDTA, 50 mM KCl, at 37°C); 0.93 mM for D-fructose 6-phosphate (mutant W74A, 37°C); 1.11 mM for D-fructose 6-phosphate (mutant enzyme W74L, in 50 mM potassium phosphate, pH 7.5, 1 mM EDTA, 50 mM KCl, at 37°C); 1.11 mM for D-fructose 6-phosphate (mutant W74L, 37°C); 1.15 mM for D-fructose 6-phosphate (mutant enzyme A602L, in 50 mM potassium phosphate, pH 7.5, 1 mM EDTA, 50 mM KCl, at 37°C); 1.15 mM for D-fructose 6-phosphate (mutant A602L, 37°C); 1.45 mM for D-fructose 6-phosphate (mutant enzyme W74F, in 50 mM potassium phosphate, pH 7.5, 1 mM EDTA, 50 mM KCl, at 37°C); 1.45 mM for D-fructose 6-phosphate (mutant W74F, 37°C)
kcat: 0.08 s-1 for D-fructose 6-phosphate (mutant W74L, 37°C); 0.083 s-1 for D-fructose 6-phosphate (mutant enzyme W74L, in 50 mM potassium phosphate, pH 7.5, 1 mM EDTA, 50 mM KCl, at 37°C); 0.12 s-1 for D-fructose 6-phosphate (mutant enzyme W74A, in 50 mM potassium phosphate, pH 7.5, 1 mM EDTA, 50 mM KCl, at 37°C); 0.12 s-1 for D-fructose 6-phosphate (mutant W74A, 37°C); 0.13 s-1 for L-gamma-glutamyl-p-nitroanilide (mutant V605L, 37°C); 0.15 s-1 for D-fructose 6-phosphate (mutant enzyme V605L, in 50 mM potassium phosphate, pH 7.5, 1 mM EDTA, 50 mM KCl, at 37°C); 0.15 s-1 for L-gamma-glutamyl-p-nitroanilide (mutant A602L, 37°C); 0.15 s-1 for D-fructose 6-phosphate (mutant V605L, 37°C); 0.17 s-1 for L-gamma-glutamyl-p-nitroanilide (wild-type, 37°C); 0.22 s-1 for D-fructose 6-phosphate (mutant enzyme A602L, in 50 mM potassium phosphate, pH 7.5, 1 mM EDTA, 50 mM KCl, at 37°C); 0.22 s-1 for D-fructose 6-phosphate (mutant A602L, 37°C); 0.28 s-1 for L-glutamine (mutant enzyme V605L, in 50 mM potassium phosphate, pH 7.5, 1 mM EDTA, 50 mM KCl, at 37°C); 0.28 s-1 for L-glutamine (mutant V605L, 37°C); 0.38 s-1 for L-glutamine (mutant enzyme A602L, in 50 mM potassium phosphate, pH 7.5, 1 mM EDTA, 50 mM KCl, at 37°C); 0.38 s-1 for L-glutamine (mutant A602L, 37°C); 0.5 s-1 for L-gamma-glutamyl-p-nitroanilide (mutant W74L, 37°C); 0.52 s-1 for D-fructose 6-phosphate (wild type enzyme, in 50 mM potassium phosphate, pH 7.5, 1 mM EDTA, 50 mM KCl, at 37°C); 0.67 s-1 for L-gamma-glutamyl-p-nitroanilide (mutant W74F, 37°C); 0.68 s-1 for L-gamma-glutamyl-p-nitroanilide (mutant W74A, 37°C); 0.92 s-1 for D-fructose 6-phosphate (mutant enzyme W74F, in 50 mM potassium phosphate, pH 7.5, 1 mM EDTA, 50 mM KCl, at 37°C); 0.92 s-1 for D-fructose 6-phosphate (mutant W74F, 37°C); 0.97 s-1 for L-glutamine (wild type enzyme, in 50 mM potassium phosphate, pH 7.5, 1 mM EDTA, 50 mM KCl, at 37°C); 1.5 s-1 for L-glutamine (mutant W74L, 37°C); 1.55 s-1 for L-glutamine (mutant enzyme W74L, in 50 mM potassium phosphate, pH 7.5, 1 mM EDTA, 50 mM KCl, at 37°C); 3 s-1 for L-glutamine (mutant W74A, 37°C); 3.02 s-1 for L-glutamine (mutant enzyme W74A, in 50 mM potassium phosphate, pH 7.5, 1 mM EDTA, 50 mM KCl, at 37°C); 7.17 s-1 for L-glutamine (mutant enzyme W74F, in 50 mM potassium phosphate, pH 7.5, 1 mM EDTA, 50 mM KCl, at 37°C); 7.2 s-1 for L-glutamine (mutant W74F, 37°C); 14.4 s-1 for D-fructose 6-phosphate (wild-type, 37°C); 14.42 s-1 for D-fructose 6-phosphate (wild type enzyme, in 50 mM potassium phosphate, pH 7.5, 1 mM EDTA, 50 mM KCl, at 37°C); 17.17 s-1 for L-glutamine (wild type enzyme, in 50 mM potassium phosphate, pH 7.5, 1 mM EDTA, 50 mM KCl, at 37°C); 17.2 s-1 for L-glutamine (wild-type, 37°C)
Variants: A602L (enhanced activity compared to the wild type enzyme, the behaviour of the mutant is similar to that of the wild type counterpart during purification demonstrating no significant modification in the overall protein structure); V605L (enhanced activity compared to the wild type enzyme, the behaviour of the mutant is similar to that of the wild type counterpart during purification demonstrating no significant modification in the overall protein structure); W74A (enhanced activity compared to the wild type enzyme, the behaviour of the mutant is similar to that of the wild type counterpart during purification demonstrating no significant modification in the overall protein structure); W74A (efficiency of ammonia transfer is close to zero. No use of ammonia as a substrate); W74F (enhanced activity compared to the wild type enzyme, the behaviour of the mutant is similar to that of the wild type counterpart during purification demonstrating no significant modification in the overall protein structure); W74L (enhanced activity compared to the wild type enzyme, the behaviour of the mutant is similar to that of the wild type counterpart during purification demonstrating no significant modification in the overall protein structure); W74L (decrease in ammonia transfer, 5-7fold increase in the affinity for glutamine in the presence of fructose 6-phosphate)
Crystal structure: molecular dynamics simulations. Key role for Trp74, in the sealing of the hydrophobic channel connecting the two binding sites, as well as for the two Ala602 and Val605 residues, which form a narrow passage whose opening/closing constitutes an essential event in ammonia transfer
Purification: Q-Sepharose fast flow column chromatography and Superdex 200 HR 26/60 Hiload gel filtration
Names used: GlmS; glucosamine-6-P synthase; glucosamine-6-phosphate synthase

Manzari, B.; Kudlow, J.E.; Fardin, P.; Merello, E.; Ottaviano, C.; Puppo, M.; Eva, A.; Varesio, L. Induction of macrophage glutamine: fructose-6-phosphate amidotransferase expression by hypoxia and by picolinic acid (2007), Int. J. Immunopathol. Pharmacol., 20, 47-58.
Organisms: Mus musculus
Substrates and products: L-glutamine + D-fructose 6-phosphate -> L-glutamate + D-glucosamine 6-phosphate
Activators (+): desferrioxamine (0.2 mM); desferrioxamine (activation of gene expression via iron chelation); Picolinic acid (2 mM); Picolinic acid (activation of gene expression via iron chelation)
Source tissue: ANA-1 cell; phagocyte (mononuclear phagocyte, constitutive expression of glutamine:fructose 6-phosphate amidotransferase mRNA and protein. Induction of expression by picolinic acid, hypoxia and desferrioxamine)
Application: medicine (hypoxia induces gene expression in phagocyte)
Names used: GFAT; glutamine: fructose-6-phosphate amidotransferase

Huang, X.; Tsuji, N.; Miyoshi, T.; Motobu, M.; Islam, M.K.; Alim, M.A.; Fujisaki, K. Characterization of glutamine: fructose-6-phosphate aminotransferase from the ixodid tick, Haemaphysalis longicornis, and its critical role in host blood feeding (2007), Int. J. Parasitol., 37, 383-392.
Organisms: Haemaphysalis longicornis
Substrates and products: L-glutamine + D-fructose 6-phosphate => L-glutamate + D-glucosamine 6-phosphate
Source tissue: egg; integument; malpighian tubule; midgut; ovary; salivary gland; trachea
Molecular weight: 78400 Da (SDS-PAGE)
Names used: GFAT; glucosamine-6-phosphate synthase; glutamine: fructose-6-phosphate aminotransferase

Dummitt, B.; Micka, W.S.; Chang, Y.H. Yeast glutamine-fructose-6-phosphate aminotransferase (Gfa1) requires methionine aminopeptidase activity for proper function (2005), J. Biol. Chem., 280, 14356-14360.
Organisms: Saccharomyces cerevisiae
Substrates and products: L-glutamine + D-fructose 6-phosphate -> L-glutamate + D-glucosamine 6-phosphate
Activators (+): requires methionine aminopeptidase activity for proper function
Purification: Bio-Spin 6 column chromatography
Names used: Gfa1; glutamine-fructose-6-phosphate aminotransferase

Mouilleron, S.; Badet-Denisot, M.A.; Golinelli-Pimpaneau, B. Glutamine binding opens the ammonia channel and activates glucosamine-6P synthase (2006), J. Biol. Chem., 281, 4404-4412.
Organisms: Escherichia coli
Protein: glmS (P17169)
Substrates and products: L-glutamine + D-fructose 6-phosphate -> L-glutamate + D-glucosamine 6-phosphate
Inhibitors (-): 6-diazo-5-oxo-L-norleucine (2 mM)
Crystal structure: hanging drop vapour diffusion method, 12% polyethylene glycol 8000, 0.1 M KCl, 5% glycerol
Purification: Q-Sepharose fast flow column chromatography and Superdex 200 Hiload gel filtration
Names used: GlmS; glucosamine-6P synthase

Kunika, K.; Tanahashi, T.; Kudo, E.; Mizusawa, N.; Ichiishi, E.; Nakamura, N.; Yoshikawa, T.; Yamaoka, T.; Yasumo, H.; Tsugawa, K.; Moritani, M.; Inoue, H.; Itakura, M. Effect of +36T>C in intron 1 on the glutamine: fructose-6-phosphate amidotransferase 1 gene and its contribution to type 2 diabetes in different populations (2006), J. Hum. Genet., 51, 1100-1109.
Organisms: Homo sapiens
Substrates and products: L-glutamine + D-fructose 6-phosphate -> L-glutamate + D-glucosamine 6-phosphate
Source tissue: leukocyte; lymphoblast
Names used: GFPT1; glutamine: fructose-6-phosphate amidotransferase 1

Olchowy, J.; Kur, K.; Sachadyn, P.; Milewski, S. Construction, purification, and functional characterization of His-tagged Candida albicans glucosamine-6-phosphate synthase expressed in Escherichia coli (2006), Protein Expr. Purif., 46, 309-315.
Organisms: Candida albicans
Substrates and products: L-glutamine + D-fructose 6-phosphate => L-glutamate + D-glucosamine 6-phosphate
KM: 1.2 mM for D-fructose 6-phosphate (wild type enzyme, in in 25 mM potassium phosphate buffer at pH 7.0 and 37°C)
Specific activity: 0.631 µmol/min/mg (wild type enzyme, using D-fructose 6-phosphate as a substrate)
Subunits: homotetramer (4 * 80000, SDS-PAGE)
Molecular weight: 79140 Da (Superdex 200 HR 10/30 gel filtration); 80000 Da (4 * 80000, SDS-PAGE)
Cloning: expressed in Escherichia coli BL21(DE3) pLysS cells
Purification: Ni2+-IDA agarose chromatography
Names used: GlcN-6-P synthase; glucosamine-6-phosphate synthase; L-glutamine: D-fructose-6-phosphate amidotransferase

Mouilleron, S.; Golinelli-Pimpaneau, B. Domain motions of glucosamine-6P synthase: comparison of the anisotropic displacements in the crystals and the catalytic hinge-bending rotation (2007), Protein Sci., 16, 485-493.
Organisms: Escherichia coli
Substrates and products: L-glutamine + D-fructose 6-phosphate -> L-glutamate + D-glucosamine 6-phosphate
Inhibitors (-): 6-diazo-5-oxo-L-norleucine
Names used: GlmS; glucosamine-6-phosphate synthase; glucosamine-6P synthase

Li, Y.; Lopez, P.; Durand, P.; Ouazzani, J.; Badet, B.; Badet-Denisot, M.A. An enzyme-coupled assay for amidotransferase activity of glucosamine-6-phosphate synthase (2007), Anal. Biochem., 370, 142-146.
Organisms: Escherichia coli
Substrates and products: L-glutamine + D-fructose 6-phosphate -> L-glutamate + D-glucosamine 6-phosphate
Inhibitors (-): 2-amino-2-deoxy-D-glucitol 6-phosphate; 2-amino-2-deoxy-D-mannitol 6-phosphate
Ki: 0.00067 mM for 2-amino-2-deoxy-D-mannitol 6-phosphate (pH 7.5, 37°C); 0.018 mM for 2-amino-2-deoxy-D-glucitol 6-phosphate (pH 7.5, 37°C)
KM: 0.2 mM for L-glutamine (pH 7.5, 37°C); 0.25 mM for D-fructose 6-phosphate (pH 7.5, 37°C)
Specific activity: development of an assay for glucosamine 6-phosphate synthase that measures the production of glucosamine 6-phosphate by either following the consumption of acetyl-CoA spectrophotometrically at 230 nm or quantifying the free thiol with 5,5'-dithio-bis(2-nitrobenzoic acid), i.e. Ellmans reagent in a discontinuous manner. Simple assay method, which can be adapted to 96-well microtiter plate format
Application: analysis (development of an assay for glucosamine 6-phosphate synthase that measures the production of glucosamine 6-phosphate by either following the consumption of acetyl-CoA spectrophotometrically at 230 nm or quantifying the free thiol with 5,5'-dithio-bis(2-nitrobenzoic acid), i.e. Ellmans reagent in a discontinuous manner. Simple assay method, which can be adapted to 96-well microtiter plate format)

Foley, S.; Stolarczyk, E.; Mouni, F.; Brassart, C.; Vidal, O.; Aissi, E.; Bouquelet, S.; Krzewinski, F. Characterisation of glutamine fructose-6-phosphate amidotransferase (EC 2.6.1.16) and N-acetylglucosamine metabolism in Bifidobacterium (2008), Arch. Microbiol., 189, 157-167.
Organisms: Bifidobacterium longum
Protein: glmS (Q8G545)
Substrates and products: L-glutamine + D-fructose 6-phosphate -> L-glutamate + D-glucosamine 6-phosphate; enzyme possesses an independent glutaminase activity, converting glutamine to glutamate in the absence of fructose 6-phosphate
KM: 5.1 mM for L-glutamine (pH 7.0, 55°C)
Subunits: x * 68600, calculated for native protein, x * 69600, calculated, and x * 69400, SDS-PAGE, His-tagged protein, respectively
Molecular weight: 68600 Da (x * 68600, calculated for native protein, x * 69600, calculated, and x * 69400, SDS-PAGE, His-tagged protein, respectively); 69400 Da (x * 68600, calculated for native protein, x * 69600, calculated, and x * 69400, SDS-PAGE, His-tagged protein, respectively); 69600 Da (x * 68600, calculated for native protein, x * 69600, calculated, and x * 69400, SDS-PAGE, His-tagged protein, respectively)
pH optimum: 7
pH range: 6-8 (marked decrease in activity at pH values below 6.0 and above 8.0)
Temperature optimum: 55 °C
Cloning: expression as His-tagged protein
Purification: recombinant protein

Li, Y.; Roux, C.; Lazereg, S.; LeCaer, J.P.; Laprevote, O.; Badet, B.; Badet-Denisot, M.A. Identification of a novel serine phosphorylation site in human glutamine:fructose-6-phosphate amidotransferase isoform 1 (2007), Biochemistry, 46, 13163-13169.
Organisms: Homo sapiens
Protein: glutamine:fructose-6-phosphate amidotransferase isoform 1
Substrates and products: L-gamma-glutamyl-p-nitroanilide + H2O -> L-glutamine + p-nitroaniline (determination of amidohydrolysing activity); L-glutamine + D-fructose 6-phosphate -> L-glutamate + D-glucosamine 6-phosphate
KM: 0.52 mM for D-fructose 6-phosphate (mutant S243E, 37°C, pH 7.5); 1.04 mM for D-fructose 6-phosphate (wild-type, 37°C, pH 7.5); 1.8 mM for L-gamma-glutamyl-p-nitroanilide (both wild-type and mutant S243E, 37°C, pH 7.5)
Post-translational modification: phosphoprotein (enzyme is phosphorylated in vivo, phosphorylation site is residue S243. Phosphorylation at Ser243 stimulates glucosamine 6-phosphate synthesizing activity, lowers amidohydrolyzing activity in the absence of fructose 6-phosphate, and lowers Km of fructose 6-phosphate 2fold, but has no effect on UDP-GlcNAc inhibition. Phosphorylation is mediated by AMP-activated protein kinase and calcium/calmodulin-dependent kinase II in vitro)
Variants: S243E (increase in activity, 2fold lower Km value for D-fructose 6-phosphate than wild-type)
Storage: -80°C, 50 mM Tris-HCl, pH 7.8, 200 mM NaCl, 1 mM fructose 6-phosphate, 2 mM tris(2-carboxyethyl)phosphine hydrochloride, 200 mM imidazole, 10% glycerol, stable for up to 12 months
Cloning: expression in insect cell and Escherichia coli

Srinivasan, V.; Sandhya, N.; Sampathkumar, R.; Farooq, S.; Mohan, V.; Balasubramanyam, M. Glutamine fructose-6-phosphate amidotransferase (GFAT) gene expression and activity in patients with type 2 diabetes: inter-relationships with hyperglycaemia and oxidative stress (2007), Clin. Biochem., 40, 952-957.
Organisms: Homo sapiens
Protein: patients with type 2 diabetes
Application: medicine (mean glutamine:fructose 6-phosphate amidotransferase activity is significantly higher in diabetic compared to control subjects. Plasma levels of diabetic patients also exhibit increased lipid peroxidation and protein carbonylation. Glutamine:fructose 6-phosphate amidotransferase activity is positively correlated with glutamine:fructose 6-phosphate amidotransferase mRNA, HbA1c, insulin resistance, postprandial plasma glucose and levels of thiobarbituric acid reactive substances and protein carbonyl content)

Raczynska, J.; Olchowy, J.; Konariev, P.V.; Svergun, D.I.; Milewski, S.; Rypniewski, W. The crystal and solution studies of glucosamine-6-phosphate synthase from Candida albicans (2007), J. Mol. Biol., 372, 672-688.
Organisms: Candida albicans
Protein: GFA1 (P53704)
Subunits: tetramer (crystallization data)
Crystal structure: crystal structure of the isomerase domain in complex with the allosteric inhibitor UDP-GlcNAc and in the presence of glucose 6-phosphate, fructose 6-phosphate and an analogue of the reaction intermediate, 2-amino-2-deoxy-D-mannitol 6-phosphate. Deduction of a solution structure of the native protein. The tetrameric enzyme can be described as a dimer of dimers, with each half similar to the related enzyme from Escherichia coli. The core of the protein consists of the isomerase domains

Mouilleron, S.; Badet-Denisot, M.A.; Golinelli-Pimpaneau, B. Ordering of C-terminal loop and glutaminase domains of glucosamine-6-phosphate synthase promotes sugar ring opening and formation of the ammonia channel (2008), J. Mol. Biol., 377, 1174-1185.
Organisms: Escherichia coli
Protein: glmS (P17169)
Crystal structure: crystal structures of enzyme alone and in complex with the glucosamine 6-phosphate product at 2.95 A and 2.9 A resolution, respectively. No electron density for the glutaminase domain is observed. Upon sugar binding, the C-terminal loop, which forms the major part of the channel walls, becomes ordered and covers the synthase site. The ordering of the glutaminase domains likely follows fructose 6-phosphate binding by the anchoring of Trp74, which acts as the gate of the channel, on the closed C-terminal loop. This is accompanied by a major conformational change of the side chain of Lys503 of the neighboring synthase domain that strengthens the interactions of the synthase domain with the C-terminal loop and completely shields the synthase site. The concomitant conformational change of theLys503-Gly505 tripeptide places catalytic His504 in the proper position to open the sugar and buries the linear sugar, which is now in the vicinity of the catalytic groups involved in the sugar isomerization reaction

Kalamorz, F.; Reichenbach, B.; Maerz, W.; Rak, B.; Goerke, B. Feedback control of glucosamine-6-phosphate synthase GlmS expression depends on the small RNA GlmZ and involves the novel protein YhbJ in Escherichia coli (2007), Mol. Microbiol., 65, 1518-1533.
Organisms: Escherichia coli
Inhibitors (-): D-glucosamine 6-phosphate (negative feedback-regulation at post-transcriptional level. The biological function of small RNA GlmZ is to positively control the enzyme's mRNA in response to D-glucosamine 6-phosphate concentrations. YhbJ, a gene of the rpoN operon, negatively regulates GlmZ)

Nakaishi, Y.; Bando, M.; Shimizu, H.; Watanabe, K.; Goto, F.; Tsuge, H.; Kondo, K.; Komatsu, M. Structural analysis of human glutamine:fructose-6-phosphate amidotransferase, a key regulator in type 2 diabetes (2009), FEBS Lett., 583, 163-167.
Organisms: Homo sapiens
Protein: GFPT1 (Q06210)
Natural substrates and products: L-glutamine + D-fructose 6-phosphate -> L-glutamate + D-glucosamine 6-phosphate
Function: physiological function (glutamine:fructose-6-phosphate amidotransferase is a rate-limiting enzyme in the hexoamine biosynthetic pathway and plays an important role in type 2 diabetes)
Crystal structure: isomerase domain of the human GFAT in the presence of cyclic glucose-6-phosphate and linear D-glucosamine 6-phosphate, hanging drop vapor diffusion method, at 20°C using 12% (v/v) isopropanol, 0.8 M ammonium acetate and 40 mM Tris-HCl at pH 8.5
Cloning: expressed in Escherichia coli BL21(DE3) cells
Purification: Ni-NTA column chromatography
Names used: GFAT; glutamine:fructose-6-phosphate amidotransferase

Luo, C.; Shao, W.; Li, X.; Chen, Z.; Liu, Y. Molecular cloning, sequencing, and expression of a L-glutamine D-fructose 6-phosphate amidotransferase gene from Volvariella volvacea (2009), Protein J., 28, 34-43.
Organisms: Volvariella volvacea, Volvariella volvacea V1-1
Protein: GFAT (Q6DLZ8) [Volvariella volvacea, Volvariella volvacea V1-1]
Substrates and products: L-glutamine + D-fructose 6-phosphate -> L-glutamate + D-glucosamine 6-phosphate [Volvariella volvacea, Volvariella volvacea V1-1]
Inhibitors (-): 2-amino-2-deoxy-D-glucitol-6-phosphate [Volvariella volvacea]; N3-(4-Methoxyfumaroyl)-L-2,3-diaminopropanoic acid [Volvariella volvacea]; uridine 5'-diphospho-N-acetylglucosamine [Volvariella volvacea]
IC50: 0.085 mM for 2-amino-2-deoxy-D-glucitol-6-phosphate (recombinant enzyme, in 10 mM KCl, 1 mg/ml bovine serum albumin, 20 mM imidazole buffer (pH 6.8), 1 mM EDTA, 1 mM dithiothreitol, and 10% (v/v) glycerol) [Volvariella volvacea]; 0.12 mM for N3-(4-Methoxyfumaroyl)-L-2,3-diaminopropanoic acid (recombinant enzyme, in 10 mM KCl, 1 mg/ml bovine serum albumin, 20 mM imidazole buffer (pH 6.8), 1 mM EDTA, 1 mM dithiothreitol, and 10% (v/v) glycerol) [Volvariella volvacea]; 0.16 mM for uridine 5'-diphospho-N-acetylglucosamine (recombinant enzyme, in 10 mM KCl, 1 mg/ml bovine serum albumin, 20 mM imidazole buffer (pH 6.8), 1 mM EDTA, 1 mM dithiothreitol, and 10% (v/v) glycerol) [Volvariella volvacea]
KM: 0.55 mM for D-fructose 6-phosphate (recombinant enzyme, in 10 mM KCl, 1 mg/ml bovine serum albumin, 20 mM imidazole buffer (pH 6.8), 1 mM EDTA, 1 mM dithiothreitol, and 10% (v/v) glycerol) [Volvariella volvacea]; 0.75 mM for L-glutamine (recombinant enzyme, in 10 mM KCl, 1 mg/ml bovine serum albumin, 20 mM imidazole buffer (pH 6.8), 1 mM EDTA, 1 mM dithiothreitol, and 10% (v/v) glycerol) [Volvariella volvacea]
Subunits: homotetramer (4 * 77000, SDS-PAGE) [Volvariella volvacea]
Molecular weight: 77000 Da (4 * 77000, SDS-PAGE) [Volvariella volvacea]; 306000 Da (estimated from amino acid sequence) [Volvariella volvacea]; 310000 Da (gel filtration) [Volvariella volvacea]
pH optimum: 6.4 [Volvariella volvacea]
pH range: 5.5-7.5 [Volvariella volvacea]
Temperature optimum: 37 °C [Volvariella volvacea]
Thermal stability: 45 °C (half-life of 1 h at 45°C) [Volvariella volvacea]
Storage: 4°C, 50 mM MOPS (pH 6.5), 1 mM dithiothreitol, 1 mM EDTA, and 10 mM KCl, overnight storage, recombinant enzyme activity is low and no longer evident with preparations losing 60% of their activity [Volvariella volvacea]
Cloning: expressed in Escherichia coli JM109 cells [Volvariella volvacea]
Purification: partial purification by immobilized Ni2+ affinity column chromatography [Volvariella volvacea]
Names used: GFAT [Volvariella volvacea]; GlcN-6-P synthase [Volvariella volvacea]; glucosamine-6-phosphate synthase [Volvariella volvacea]; L-glutamine D-fructose 6-phosphate amidotransferase [Volvariella volvacea]; L-glutamine:D-fructose-6-phosphate amidotransferase (hexose-isomerizing) [Volvariella volvacea]

Valerio-Lepiniec, M.; Aumont-Nicaise, M.; Roux, C.; Raynal, B.; England, P.; Badet, B.; Badet-Denisot, M.A.; Desmadril, M. Analysis of the Escherichia coli glucosamine-6-phosphate synthase activity by isothermal titration calorimetry and differential scanning calorimetry (2010), Arch. Biochem. Biophys., 498, 95-104.
Organisms: Escherichia coli
Substrates and products: L-glutamine + D-fructose 6-phosphate -> L-glutamate + D-glucosamine 6-phosphate
KM: 0.2 mM for L-glutamate (calorimetric determination, pH 7.2, 25°C); 0.23 mM for D-fructose 6-phosphate (calorimetric determination, pH 7.2, 37°C); 0.3 mM for D-fructose 6-phosphate (calorimetric determination, pH 7.2, 25°C)
kcat: 9.81 s-1 for L-glutamate (calorimetric determination, pH 7.2, 25°C); 9.9 s-1 for D-fructose 6-phosphate (calorimetric determination, pH 7.2, 25°C); 12 s-1 for D-fructose 6-phosphate (calorimetric determination, pH 7.2, 37°C)
Variants: C1A (C1A-GlmS does not reveal glutaminase activity at 37°C when tested in the presence of Gln only)
Subunits: dimer (sedimentation velocity experiments show that at low concentration the enzyme is mainly present as a dimer. At a higher protein concentration the equilibrium between the two forms of GlmS is significantly displaced toward the oligomeric form); oligomer (sedimentation velocity experiments show that at low concentration the enzyme is mainly present as a dimer. At a higher protein concentration the equilibrium between the two forms of GlmS is significantly displaced toward the oligomeric form)
Molecular weight: 66640 Da (SDS-PAGE)
Temperature optimum: 37 °C (assay at)
Names used: GlmS (in the absence of D-fructose 6-phosphate, the enzyme exhibits a weak hydrolyzing activity of Gln into Glu and ammonia (glutaminase activity), whereas the presence of D-fructose 6-phosphate strongly stimulates its hemisynthase activity); glucosamine-6-phosphate synthase